MNXR205968: reaction in the MetaNetX namespace

Reaction: 1-acyl-sn-glycerol 3-phosphate(2-) (MNXM1563562) + H2O (WATER) = dodecanoate (MNXM402) + sn-glycerol 3-phosphate (MNXM66)
Not balanced or not checked.

The same reaction in each source database:
- VMH LPLIPAL1A120: Water + 1-acyl-sn-glycerol 3-phosphate(2-) => h + laurate + Glycerol 3-phosphate
